EC 2.7.8.37: alpha-D-ribose 1-methylphosphonate 5-triphosphate synthase (BRENDA)
MetaCyc pathways: (aminomethyl)phosphonate degradation; glyphosate degradation III; methylphosphonate degradation I; methylphosphonate degradation II

Protein:
- Escherichia coli [Kamat 2011]

Substrates and products:
- ATP + H2O -> adenine + D-ribose-5-triphosphate; Escherichia coli [Kamat 2011]
- ATP + methylphosphonate -> adenine + alpha-D-ribose-1-methylphosphonate-5-triphosphate; Escherichia coli [Kamat 2011]
- GTP + H2O -> guanine + D-ribose-5-triphosphate; Escherichia coli [Kamat 2011]

Metals and ions:
- Mg2+; Escherichia coli [Kamat 2011]

kcat/KM:
- 13 mM-1 s-1 for ATP (PhnI, nucleosidase activity, pH not specified in the publication, temperature not specified in the publication); Escherichia coli [Kamat 2011]
- 340 mM-1 s-1 for GTP (PhnI, PhnG, PhnH and PhnL, GST tags in situ removed, proteins begin to precipitate after removal of the GST tags, therefore kinetic constants are not definitive, pH not specified in the publication, temperature not specified in the publication); Escherichia coli [Kamat 2011]
- 350 mM-1 s-1 for ATP (PhnI, PhnG, PhnH and PhnL, GST tags in situ removed, proteins begin to precipitate after removal of the GST tags, therefore kinetic constants are not definitive, pH not specified in the publication, temperature not specified in the publication); Escherichia coli [Kamat 2011]
- 83 mM-1 s-1 for GTP (PhnI, nucleosidase activity, pH not specified in the publication, temperature not specified in the publication); Escherichia coli [Kamat 2011]

Cloning:
- GST fusion proteins of PhnI and PhnL expressed in Escherichia coli BL21(DE3), His-tagged PhnG and PhnH expressed in Escherichia coli BL21(DE3); Escherichia coli [Kamat 2011]

Purification:
- GST fusion proteins: GSTrap column, His-tagged proteins: HisTrap column; Escherichia coli [Kamat 2011]

Names used:
- PhnI (in the presence of PhnG, PhnH and PhnL); Escherichia coli [Kamat 2011]

References:
[Kamat 2011] Kamat, S.S.; Williams, H.J.; Raushel, F.M. Intermediates in the transformation of phosphonates to phosphate by bacteria (2011), Nature, 480, 570-573.